Pathway figure: Pseudorabies Virus ICP0 Abolishes Tumor Necrosis Factor Alpha-Induced NFKB Activation by Degrading P65
Paper: Pseudorabies Virus ICP0 Abolishes Tumor Necrosis Factor Alpha-Induced NF-κB Activation by Degrading P65. Xiangbo Zhang, et al. Viruses. 2022 May;14(5):954. PMC9142898, F8
Text mining of the figure suggests these Homo sapiens genes: IFNB1, MYD88, MAP3K7, IKBKG, NFKBIA, TRAF2, TNF

Caption: Model of ICP0 interfering with the NF-κB signaling pathway. The PRV protein ICP0 blocks the degradation of IκBα and inhibits its phosphorylation. Meanwhile, ICP0 interacts with p65 and degrades p65 protein expression via the proteasome pathway. In addition, ICP0 inhibits p65 phosphorylation and prevents its nuclear translocation, thereby negatively regulating the NF-κB signaling pathway.
